Pathway: L-valine biosynthesis
Organism: Thermodesulfovibrio yellowstonii (strain ATCC 51303 / DSM 11347 / YP87)

Class: Amino-acid biosynthesis

Sub-pathway: L-valine from pyruvate
Step 2 of 4: Ketol-acid reductoisomerase (NADP(+)), gene ilvC (THEYE_A0653), UniProt B5YJT0, EC 1.1.1.86
  (2R)-2,3-dihydroxy-3-methylbutanoate + NADP(+) = (2S)-2-acetolactate + NADPH + H(+) [RHEA:22068]
  (2R,3R)-2,3-dihydroxy-3-methylpentanoate + NADP(+) = (S)-2-ethyl-2-hydroxy-3-oxobutanoate + NADPH + H(+) [RHEA:13493]
  Cofactors: Mg(2+)
  Function: Involved in the biosynthesis of branched-chain amino acids (BCAA). Catalyzes an alkyl-migration followed by a ketol-acid reduction of (S)-2-acetolactate (S2AL) to yield (R)-2,3-dihydroxy-isovalerate. In the isomerase reaction, S2AL is rearranged via a Mg-dependent methyl migration to produce 3-hydroxy-3-methyl-2-ketobutyrate (HMKB). In the reductase reaction, this 2-ketoacid undergoes a metal-dependent reduction by NADPH to yield (R)-2,3-dihydroxy-isovalerate.
  Evidence for the pathway: by sequence model
Step 3 of 4: Dihydroxy-acid dehydratase, gene ilvD (THEYE_A0862), UniProt B5YKD5, EC 4.2.1.9
  (2R)-2,3-dihydroxy-3-methylbutanoate => 3-methyl-2-oxobutanoate + H2O [RHEA:24809]
  (2R,3R)-2,3-dihydroxy-3-methylpentanoate => (S)-3-methyl-2-oxopentanoate + H2O [RHEA:27694]
  Cofactors: [2Fe-2S] cluster, Mg(2+)
  Function: Functions in the biosynthesis of branched-chain amino acids. Catalyzes the dehydration of (2R,3R)-2,3-dihydroxy-3-methylpentanoate (2,3-dihydroxy-3-methylvalerate) into 2-oxo-3-methylpentanoate (2-oxo-3-methylvalerate) and of (2R)-2,3-dihydroxy-3-methylbutanoate (2,3-dihydroxyisovalerate) into 2-oxo-3-methylbutanoate (2-oxoisovalerate), the penultimate precursor to L-isoleucine and L-valine, respectively.
  Evidence for the pathway: by sequence model
